ARMC3 (Homo sapiens): relations recorded in Comparative Toxicogenomics Database
Gene-to-gene relations here were derived automatically, often by joining two papers through a shared chemical. They need not mean that one gene acts on the other.

ARMC3 has its expression controlled by PPARA [PMID 19710929].
ARMC3 is affected by 17beta-estradiol [PMID 31614463]; Aflatoxin B2 alpha [PMID 30157460]; CGP 52608 [PMID 28238834]; aflatoxin B1 [PMID 27153756]; aristolochic acid A [PMID 33212167]; benzo[a]pyrene [PMID 22316170, 27901495]; cadmium atom [PMID 35301059]; fulvestrant [PMID 31601247]; malathion [PMID 37047231]; pirinixic acid [PMID 19710929]; propanal [PMID 26079696]; valproic acid [PMID 29154799].
ARMC3 is in a complex with RORA.